GntR regulon
Bacillus subtilis subsp. subtilis str. 168, RegPrecise 3

Biological process: Gluconate utilization
Effector: D-gluconate; D-glucono-delta-lactone
Regulator family: GntR/Others
Regulator locus tag: BSU40050
Regulog: GntR - Bacillales
Regulator type: Transcription factor
Regulation mode: repressor
Size: 4 genes in 1 operons
Method: comparative genomics reconstruction; positions are relative to the first gene's start codon

Regulated operons:
- gntR-gntK-gntP-gntZ. Site: ATACTTGTATACAAGTAT at -44 (score 7.3). Genes: gntR (BSU40050): Transcriptional repressor of gluconate utilization, GntR family; gntK (BSU40060): Gluconokinase (EC 2.7.1.12); gntP (BSU40070): H+:gluconate symporter; gntZ (BSU40080): 6-phosphogluconate dehydrogenase, decarboxylating (EC 1.1.1.44).
